Pathway: XMP biosynthesis via salvage pathway
Organism: Lactobacillus helveticus (strain DPC 4571)

Class: Purine metabolism

Sub-pathway: XMP from xanthine
Step 1 of 1: Xanthine phosphoribosyltransferase, gene xpt (lhv_0253), UniProt A8YXG4, EC 2.4.2.22
  XMP + diphosphate = xanthine + 5-phospho-alpha-D-ribose 1-diphosphate [RHEA:10800]
  Location: Cytoplasm
  Evidence for the pathway: by sequence model
